Type: chemical
Organism: Homo sapiens

Targets:
1. [this chemical] up-regulates the activity of CHRM1 by chemical activation. PMID 9224827
2. [this chemical] up-regulates the activity of CHRM2 by chemical activation. PMID 9224827
3. [this chemical] up-regulates the activity of CHRM3 by chemical activation. PMID 9224827
4. [this chemical] up-regulates the activity of CHRM4 by chemical activation. PMID 9224827

Regulator: arecoline
Identifier: CHEBI:2814